Organism: Homo sapiens
Source: scConnect, family

Members (3):
1. SLC23A1, SLC23A2, SLC23A3

Category: SLC23 family of ascorbic acid transporters